Compound: Kanamycin C
KEGG compound C01823

## Properties
* Formula: C18H36N4O11
* Exact mass: 484.2381
* Mol weight: 484.50

## Reactions
* UDP-kanosamine + Paromamine <=> UDP + Kanamycin C (R10426, EC 2.4.1.301)
* Kanamycin C + Oxygen <=> 6'-Oxokanamycin C + Hydrogen peroxide (R11268, EC 1.1.3.-)

## Pathways
* Neomycin, kanamycin and gentamicin biosynthesis (map00524)
* Biosynthesis of secondary metabolites (map01110)

## Classification
* Secondary metabolites in pathway maps [br08011.html] > Biosynthetic pathways and modules of secondary metabolites

## Comment
* Component of Kanamycin

## Cross-references
* CAS: 2280-32-2
* PubChem: 4947
* KNApSAcK: C00018690
* PDB-CCD: KNC[PDBj]
* NIKKAJI: J96.765C
